MNXR194549: reaction in the MetaNetX namespace

Reaction: L-leucine + kynurenate + H2O = 4-methyl-2-oxopentanoate + L-kynurenine
Mass and charge balanced.
Compounds:
- L-leucine (MNXM1106761; chebi:57427), C6H13NO2, charge 0, SMILES CC(C)C[C@H]([NH3+])C(=O)[O-]
- kynurenate (MNXM1113; chebi:58454), C10H6NO3, charge -1, SMILES O=C([O-])C1=NC2=C(C=CC=C2)C(O)=C1
- H2O (WATER; mnx:WATER), H2O, charge 0, SMILES [H]O[H]
- 4-methyl-2-oxopentanoate (MNXM404; chebi:17865), C6H9O3, charge -1, SMILES CC(C)CC(=O)C(=O)[O-]
- L-kynurenine (MNXM733142; chebi:57959), C10H12N2O3, charge 0, SMILES NC1=CC=CC=C1C(=O)C[C@H]([NH3+])C(=O)[O-]

The same reaction in each source database:
- Rhea 66068: 4-methyl-2-oxopentanoate + L-kynurenine = kynurenate + L-leucine + H2O
